ARL4D (ARF like GTPase 4D)
Homo sapiens, PhosphoSitePlus regulatory sites

Protein type: G protein; G protein, monomeric; G protein, monomeric, ARF; Nucleolus
UniProt: P49703

Modified sites with a known effect (1):
- S144 phosphorylation: QDQPGALsAAEVEKR | domain Arf | function: protein stabilization; molecular association, regulation; ubiquitination; intracellular localization | process: cell motility, induced | protein binding: HYPK (induced) | note: inhibits ubiquitination | PMID 35857868
